# NADPH:oxygen oxidoreductase
KEGG reaction R06389

## Equation
(1S,4S)-Dihydrocarvone + NADPH + Oxygen + H+ <=> (3S,6S)-6-Isopropenyl-3-methyl-2-oxo-oxepanone + NADP+ + H2O

## Compounds
H2O (C00001, H2O)
NADPH (C00005, C21H30N7O17P3)
NADP+ (C00006, C21H29N7O17P3)
Oxygen (C00007, O2)
H+ (C00080, H)
(1S,4S)-Dihydrocarvone (C11415, C10H16O)
(3S,6S)-6-Isopropenyl-3-methyl-2-oxo-oxepanone (C11418, C10H16O2)

## Substrate-product pairs
NADPH / NADP+ (RC00001)
(1S,4S)-Dihydrocarvone / (3S,6S)-6-Isopropenyl-3-methyl-2-oxo-oxepanone (RC01504)

## Pathways
Limonene degradation (map00903)

## Enzymes
monocyclic monoterpene ketone monooxygenase (EC 1.14.13.105)
